Translation in Escherichia coli DH1
Subsystem of iECDH1ME8569_1439, a genome-scale metabolic model of Escherichia coli DH1. It holds 1 reaction and 1 gene.
The model file names no subsystems; reactions are grouped by the subsystem or pathway that their identifiers have in BiGG, VMH, KEGG or MetaCyc, so a group may be only a fragment of its pathway.

1. Pseudouridylate synthase (PSUDS)
   2 H+ + Alpha-D-Ribose 5-phosphate + Uracil => H2O + Pseudouridine 5 phosphate C9H11N2O9P  (cytosol)
   Genes: EcDH1_1078
   MetaNetX MNXR103310